MARCHF1
Organism: Homo sapiens
Identifier: Q8TCQ1
Protein name: E3 ubiquitin-protein ligase MARCHF1

Regulation collected from pathway and interaction resources:
BIRC6+RPS27A complex activates MARCHF1 [SIGNOR; PMID 34199813]
BIRC6+UBA52 complex activates MARCHF1 [SIGNOR; PMID 34199813]
BIRC6+UBB complex activates MARCHF1 [SIGNOR; PMID 34199813]
BIRC6+UBC complex activates MARCHF1 [SIGNOR; PMID 34199813]
RPS27A+UBE2A complex activates MARCHF1 [SIGNOR; PMID 34199813]
RPS27A+UBE2B complex activates MARCHF1 [SIGNOR; PMID 34199813]
RPS27A+UBE2C complex activates MARCHF1 [SIGNOR; PMID 34199813]
RPS27A+UBE2D1 complex activates MARCHF1 [SIGNOR; PMID 34199813]
RPS27A+UBE2D2 complex activates MARCHF1 [SIGNOR; PMID 34199813]
RPS27A+UBE2D3 complex activates MARCHF1 [SIGNOR; PMID 34199813]
RPS27A+UBE2D4 complex activates MARCHF1 [SIGNOR; PMID 34199813]
RPS27A+UBE2E1 complex activates MARCHF1 [SIGNOR; PMID 34199813]
RPS27A+UBE2E2 complex activates MARCHF1 [SIGNOR; PMID 34199813]
RPS27A+UBE2E3 complex activates MARCHF1 [SIGNOR; PMID 34199813]
RPS27A+UBE2G1 complex activates MARCHF1 [SIGNOR; PMID 34199813]
RPS27A+UBE2G2 complex activates MARCHF1 [SIGNOR; PMID 34199813]
RPS27A+UBE2H complex activates MARCHF1 [SIGNOR; PMID 34199813]
RPS27A+UBE2I complex activates MARCHF1 [SIGNOR; PMID 34199813]
RPS27A+UBE2J1 complex activates MARCHF1 [SIGNOR; PMID 34199813]
RPS27A+UBE2J2 complex activates MARCHF1 [SIGNOR; PMID 34199813]
RPS27A+UBE2K complex activates MARCHF1 [SIGNOR; PMID 34199813]
RPS27A+UBE2L3 complex activates MARCHF1 [SIGNOR; PMID 34199813]
RPS27A+UBE2L5 complex activates MARCHF1 [SIGNOR; PMID 34199813]
RPS27A+UBE2L6 complex activates MARCHF1 [SIGNOR; PMID 34199813]
RPS27A+UBE2M complex activates MARCHF1 [SIGNOR; PMID 34199813]
RPS27A+UBE2N complex activates MARCHF1 [SIGNOR; PMID 34199813]
RPS27A+UBE2NL complex activates MARCHF1 [SIGNOR; PMID 34199813]
RPS27A+UBE2Q1 complex activates MARCHF1 [SIGNOR; PMID 34199813]
RPS27A+UBE2Q2 complex activates MARCHF1 [SIGNOR; PMID 34199813]
RPS27A+UBE2R2 complex activates MARCHF1 [SIGNOR; PMID 34199813]
RPS27A+UBE2S complex activates MARCHF1 [SIGNOR; PMID 34199813]
RPS27A+UBE2T complex activates MARCHF1 [SIGNOR; PMID 34199813]
RPS27A+UBE2U complex activates MARCHF1 [SIGNOR; PMID 34199813]
RPS27A+UBE2V1 complex activates MARCHF1 [SIGNOR; PMID 34199813]
RPS27A+UBE2V2 complex activates MARCHF1 [SIGNOR; PMID 34199813]
RPS27A+UBE2W complex activates MARCHF1 [SIGNOR; PMID 34199813]
RPS27A+UBE2Z complex activates MARCHF1 [SIGNOR; PMID 34199813]
UBA52+UBE2A complex activates MARCHF1 [SIGNOR; PMID 34199813]
UBA52+UBE2B complex activates MARCHF1 [SIGNOR; PMID 34199813]
UBA52+UBE2C complex activates MARCHF1 [SIGNOR; PMID 34199813]
UBA52+UBE2D1 complex activates MARCHF1 [SIGNOR; PMID 34199813]
UBA52+UBE2D2 complex activates MARCHF1 [SIGNOR; PMID 34199813]
UBA52+UBE2D3 complex activates MARCHF1 [SIGNOR; PMID 34199813]
UBA52+UBE2D4 complex activates MARCHF1 [SIGNOR; PMID 34199813]
UBA52+UBE2E1 complex activates MARCHF1 [SIGNOR; PMID 34199813]
UBA52+UBE2E2 complex activates MARCHF1 [SIGNOR; PMID 34199813]
UBA52+UBE2E3 complex activates MARCHF1 [SIGNOR; PMID 34199813]
UBA52+UBE2G1 complex activates MARCHF1 [SIGNOR; PMID 34199813]
UBA52+UBE2G2 complex activates MARCHF1 [SIGNOR; PMID 34199813]
UBA52+UBE2H complex activates MARCHF1 [SIGNOR; PMID 34199813]
UBA52+UBE2I complex activates MARCHF1 [SIGNOR; PMID 34199813]
UBA52+UBE2J1 complex activates MARCHF1 [SIGNOR; PMID 34199813]
UBA52+UBE2J2 complex activates MARCHF1 [SIGNOR; PMID 34199813]
UBA52+UBE2K complex activates MARCHF1 [SIGNOR; PMID 34199813]
UBA52+UBE2L3 complex activates MARCHF1 [SIGNOR; PMID 34199813]
UBA52+UBE2L5 complex activates MARCHF1 [SIGNOR; PMID 34199813]
UBA52+UBE2L6 complex activates MARCHF1 [SIGNOR; PMID 34199813]
UBA52+UBE2M complex activates MARCHF1 [SIGNOR; PMID 34199813]
UBA52+UBE2N complex activates MARCHF1 [SIGNOR; PMID 34199813]
UBA52+UBE2NL complex activates MARCHF1 [SIGNOR; PMID 34199813]
UBA52+UBE2Q1 complex activates MARCHF1 [SIGNOR; PMID 34199813]
UBA52+UBE2Q2 complex activates MARCHF1 [SIGNOR; PMID 34199813]
UBA52+UBE2R2 complex activates MARCHF1 [SIGNOR; PMID 34199813]
UBA52+UBE2S complex activates MARCHF1 [SIGNOR; PMID 34199813]
UBA52+UBE2T complex activates MARCHF1 [SIGNOR; PMID 34199813]
UBA52+UBE2U complex activates MARCHF1 [SIGNOR; PMID 34199813]
UBA52+UBE2V1 complex activates MARCHF1 [SIGNOR; PMID 34199813]
UBA52+UBE2V2 complex activates MARCHF1 [SIGNOR; PMID 34199813]
UBA52+UBE2W complex activates MARCHF1 [SIGNOR; PMID 34199813]
UBA52+UBE2Z complex activates MARCHF1 [SIGNOR; PMID 34199813]
UBB+UBE2A complex activates MARCHF1 [SIGNOR; PMID 34199813]
UBB+UBE2B complex activates MARCHF1 [SIGNOR; PMID 34199813]
UBB+UBE2C complex activates MARCHF1 [SIGNOR; PMID 34199813]
UBB+UBE2D1 complex activates MARCHF1 [SIGNOR; PMID 34199813]
UBB+UBE2D2 complex activates MARCHF1 [SIGNOR; PMID 34199813]
UBB+UBE2D3 complex activates MARCHF1 [SIGNOR; PMID 34199813]
UBB+UBE2D4 complex activates MARCHF1 [SIGNOR; PMID 34199813]
UBB+UBE2E1 complex activates MARCHF1 [SIGNOR; PMID 34199813]
UBB+UBE2E2 complex activates MARCHF1 [SIGNOR; PMID 34199813]
UBB+UBE2E3 complex activates MARCHF1 [SIGNOR; PMID 34199813]
UBB+UBE2G1 complex activates MARCHF1 [SIGNOR; PMID 34199813]
UBB+UBE2G2 complex activates MARCHF1 [SIGNOR; PMID 34199813]
UBB+UBE2H complex activates MARCHF1 [SIGNOR; PMID 34199813]
UBB+UBE2I complex activates MARCHF1 [SIGNOR; PMID 34199813]
UBB+UBE2J1 complex activates MARCHF1 [SIGNOR; PMID 34199813]
UBB+UBE2J2 complex activates MARCHF1 [SIGNOR; PMID 34199813]
UBB+UBE2K complex activates MARCHF1 [SIGNOR; PMID 34199813]
UBB+UBE2L3 complex activates MARCHF1 [SIGNOR; PMID 34199813]
UBB+UBE2L5 complex activates MARCHF1 [SIGNOR; PMID 34199813]
UBB+UBE2L6 complex activates MARCHF1 [SIGNOR; PMID 34199813]
UBB+UBE2M complex activates MARCHF1 [SIGNOR; PMID 34199813]
UBB+UBE2N complex activates MARCHF1 [SIGNOR; PMID 34199813]
UBB+UBE2NL complex activates MARCHF1 [SIGNOR; PMID 34199813]
UBB+UBE2Q1 complex activates MARCHF1 [SIGNOR; PMID 34199813]
UBB+UBE2Q2 complex activates MARCHF1 [SIGNOR; PMID 34199813]
UBB+UBE2R2 complex activates MARCHF1 [SIGNOR; PMID 34199813]
UBB+UBE2S complex activates MARCHF1 [SIGNOR; PMID 34199813]
UBB+UBE2T complex activates MARCHF1 [SIGNOR; PMID 34199813]
UBB+UBE2U complex activates MARCHF1 [SIGNOR; PMID 34199813]
UBB+UBE2V1 complex activates MARCHF1 [SIGNOR; PMID 34199813]
UBB+UBE2V2 complex activates MARCHF1 [SIGNOR; PMID 34199813]
UBB+UBE2W complex activates MARCHF1 [SIGNOR; PMID 34199813]
UBB+UBE2Z complex activates MARCHF1 [SIGNOR; PMID 34199813]
UBC+UBE2A complex activates MARCHF1 [SIGNOR; PMID 34199813]
UBC+UBE2B complex activates MARCHF1 [SIGNOR; PMID 34199813]
UBC+UBE2C complex activates MARCHF1 [SIGNOR; PMID 34199813]
UBC+UBE2D1 complex activates MARCHF1 [SIGNOR; PMID 34199813]
UBC+UBE2D2 complex activates MARCHF1 [SIGNOR; PMID 34199813]
UBC+UBE2D3 complex activates MARCHF1 [SIGNOR; PMID 34199813]
UBC+UBE2D4 complex activates MARCHF1 [SIGNOR; PMID 34199813]
UBC+UBE2E1 complex activates MARCHF1 [SIGNOR; PMID 34199813]
UBC+UBE2E2 complex activates MARCHF1 [SIGNOR; PMID 34199813]
UBC+UBE2E3 complex activates MARCHF1 [SIGNOR; PMID 34199813]
UBC+UBE2G1 complex activates MARCHF1 [SIGNOR; PMID 34199813]
UBC+UBE2G2 complex activates MARCHF1 [SIGNOR; PMID 34199813]
UBC+UBE2H complex activates MARCHF1 [SIGNOR; PMID 34199813]
UBC+UBE2I complex activates MARCHF1 [SIGNOR; PMID 34199813]
UBC+UBE2J1 complex activates MARCHF1 [SIGNOR; PMID 34199813]
UBC+UBE2J2 complex activates MARCHF1 [SIGNOR; PMID 34199813]
UBC+UBE2K complex activates MARCHF1 [SIGNOR; PMID 34199813]
UBC+UBE2L3 complex activates MARCHF1 [SIGNOR; PMID 34199813]
UBC+UBE2L5 complex activates MARCHF1 [SIGNOR; PMID 34199813]
UBC+UBE2L6 complex activates MARCHF1 [SIGNOR; PMID 34199813]
UBC+UBE2M complex activates MARCHF1 [SIGNOR; PMID 34199813]
UBC+UBE2N complex activates MARCHF1 [SIGNOR; PMID 34199813]
UBC+UBE2NL complex activates MARCHF1 [SIGNOR; PMID 34199813]
UBC+UBE2Q1 complex activates MARCHF1 [SIGNOR; PMID 34199813]
UBC+UBE2Q2 complex activates MARCHF1 [SIGNOR; PMID 34199813]
UBC+UBE2R2 complex activates MARCHF1 [SIGNOR; PMID 34199813]
UBC+UBE2S complex activates MARCHF1 [SIGNOR; PMID 34199813]
UBC+UBE2T complex activates MARCHF1 [SIGNOR; PMID 34199813]
UBC+UBE2U complex activates MARCHF1 [SIGNOR; PMID 34199813]
UBC+UBE2V1 complex activates MARCHF1 [SIGNOR; PMID 34199813]
UBC+UBE2V2 complex activates MARCHF1 [SIGNOR; PMID 34199813]
UBC+UBE2W complex activates MARCHF1 [SIGNOR; PMID 34199813]
UBC+UBE2Z complex activates MARCHF1 [SIGNOR; PMID 34199813]
AR (Androgen receptor) regulates transcription of MARCHF1 [HTRIdb; PMID 20610535]

Intercellular roles and location: intracellular, plasma membrane, transmembrane